Pathway: L-methionine biosynthesis via salvage pathway
Organism: Bacillus cereus (strain AH187)

Class: Amino-acid biosynthesis

Sub-pathway: S-methyl-5-thio-alpha-D-ribose 1-phosphate from S-methyl-5'-thioadenosine (hydrolase route)
Step 1 of 2: 5'-methylthioadenosine/S-adenosylhomocysteine nucleosidase, gene mtnN (BCAH187_A4507), UniProt B7HQD2, EC 3.2.2.9
  S-adenosyl-L-homocysteine + H2O = S-(5-deoxy-D-ribos-5-yl)-L-homocysteine + adenine [RHEA:17805]
  S-methyl-5'-thioadenosine + H2O = 5-(methylsulfanyl)-D-ribose + adenine [RHEA:13617]
  5'-deoxyadenosine + H2O => 5-deoxy-D-ribose + adenine [RHEA:29859]
  Evidence for the pathway: by sequence model
Step 2 of 2: Methylthioribose kinase, gene mtnK (BCAH187_A4160), UniProt B7HN10, EC 2.7.1.100
  5-(methylsulfanyl)-D-ribose + ATP = 5-(methylsulfanyl)-alpha-D-ribose 1-phosphate + ADP + H(+) [RHEA:22312]
  Function: Catalyzes the phosphorylation of methylthioribose into methylthioribose-1-phosphate.
  Evidence for the pathway: by sequence model

Sub-pathway: L-methionine from S-methyl-5-thio-alpha-D-ribose 1-phosphate
Step 2 of 6: Methylthioribulose-1-phosphate dehydratase, gene mtnB (BCAH187_A4169), UniProt B7HN16, EC 4.2.1.109
  5-(methylsulfanyl)-D-ribulose 1-phosphate = 5-methylsulfanyl-2,3-dioxopentyl phosphate + H2O [RHEA:15549]
  Cofactors: Zn(2+)
  Function: Catalyzes the dehydration of methylthioribulose-1-phosphate (MTRu-1-P) into 2,3-diketo-5-methylthiopentyl-1-phosphate (DK-MTP-1-P).
  Evidence for the pathway: by sequence model
Step 3 of 6: 2,3-diketo-5-methylthiopentyl-1-phosphate enolase, gene mtnW (BCAH187_A4167), UniProt B7HN14, EC 5.3.2.5
  5-methylsulfanyl-2,3-dioxopentyl phosphate = 2-hydroxy-5-methylsulfanyl-3-oxopent-1-enyl phosphate [RHEA:18769]
  Cofactors: Mg(2+)
  Function: Catalyzes the enolization of 2,3-diketo-5-methylthiopentyl-1-phosphate (DK-MTP-1-P) into 2-hydroxy-3-keto-5-methylthiopentenyl-1-phosphate (HK-MTPenyl-1-P).
  Evidence for the pathway: by sequence model
Step 4 of 6: 2-hydroxy-3-keto-5-methylthiopentenyl-1-phosphate phosphatase, gene mtnX (BCAH187_A4168), UniProt B7HN15, EC 3.1.3.87
  2-hydroxy-5-methylsulfanyl-3-oxopent-1-enyl phosphate + H2O = 1,2-dihydroxy-5-(methylsulfanyl)pent-1-en-3-one + phosphate [RHEA:14481]
  Function: Dephosphorylates 2-hydroxy-3-keto-5-methylthiopentenyl-1-phosphate (HK-MTPenyl-1-P) yielding 1,2-dihydroxy-3-keto-5-methylthiopentene (DHK-MTPene).
  Evidence for the pathway: by sequence model
